# MHC class II deficiency
KEGG disease H00985
Category: Immune system disease

Bare lymphocyte syndrome (BLS) is a rare recessive genetic immune disorder endorsed by a partial or complete absence of major histocompatibility complex (MHC) or human leukocyte antigen (HLA) expression. BLS could be grouped as type I, type II, and type III based on defective surface MHC expression. A feature of loss in constitutive and inducible MHC II proteins have been grouped as BLS type II. BLS type III is recognized by the loss of both MHC I and MHC II molecules.

[Genes]
  (MHC2D1) CIITA (class II major histocompatibility complex transactivator)
  (MHC2D2) RFXANK (regulatory factor X associated ankyrin containing protein)
  (MHC2D3/5) RFX5 (regulatory factor X5)
  (MHC2D4) RFXAP (regulatory factor X associated protein)

[Pathways]
  Antigen processing and presentation (hsa04612)

[Parent group]
  Combined immunodeficiency
  Disorders of adaptive immunity
  Primary immunodeficiency disease

[Subgroups]
  Bare lymphocyte syndrome type2

[Classification]
  Human diseases in ICD-11 classification > 04 Diseases of the immune system > Primary immunodeficiencies > 4A01  Primary immunodeficiencies due to disorders of adaptive immunity

[Cross-references]
  ICD-11: 4A01.12
  MeSH: C565910
  OMIM: 209920 620815 620816 620817 620818

[References]
  Shrestha D et al. Bare lymphocyte syndrome: an opportunity to discover our immune system. Immunol Lett 141:147-57 (2012) doi:10.1016/j.imlet.2011.10.007
  Dziembowska M et al. Three novel mutations of the CIITA gene in MHC class II-deficient patients with a severe immunodeficiency. Immunogenetics 53:821-9 (2002) PMID:11862382 [MHC2D1]
  Nagarajan UM et al. Novel mutations within the RFX-B gene and partial rescue of MHC and related genes through exogenous class II transactivator in RFX-B-deficient cells. J Immunol 164:3666-74 (2000) PMID:10725724 [MHC2D2]
  Peijnenburg A et al. Molecular analysis of an MHC class II deficiency patient reveals a novel mutation in the RFX5 gene. Immunogenetics 49:338-45 (1999) PMID:10079298 [MHC2D3]
  Durand B et al. RFXAP, a novel subunit of the RFX DNA binding complex is mutated in MHC class II deficiency. EMBO J 16:1045-55 (1997) PMID:9118943 [MHC2D4]
  Nekrep N et al. Mutation in a winged-helix DNA-binding motif causes atypical bare lymphocyte syndrome. Nat Immunol 3:1075-81 (2002) PMID:12368908 [MHC2D5]
